Glutaminase (Glutaminase a, glsa, UniProt Q1LWI2)

Organism: not recorded

Reactions catalysed:
L-Glutamine + Water => L-Glutamic acid + Ammonia